MNXR202827: reaction in the MetaNetX namespace

Reaction: L-cysteinyl-[protein] (MNXM1089926) + S-nitroso-CoA (MNXM747984) = S-nitroso-L-cysteinyl-[protein] (MNXM1135061) + CoA (MNXM727276)
Not balanced or not checked.
Compounds:
- L-cysteinyl-[protein] (MNXM1089926; rheaG:10131)
- S-nitroso-CoA (MNXM747984; chebi:145546), C21H31N8O17P3S, charge -4, SMILES CC(C)(COP(=O)([O-])OP(=O)([O-])OC[C@H]1O[C@@H](N2C=NC3=C2N=CN=C3N)[C@H](O)[C@@H]1OP(=O)([O-])[O-])[C@@H](O)C(=O)NCCC(=O)NCCSN=O
- S-nitroso-L-cysteinyl-[protein] (MNXM1135061; rheaG:17091)
- CoA (MNXM727276; chebi:57287), C21H32N7O16P3S, charge -4, SMILES CC(C)(COP(=O)([O-])OP(=O)([O-])OC[C@H]1O[C@@H](N2C=NC3=C2N=CN=C3N)[C@H](O)[C@@H]1OP(=O)([O-])[O-])[C@@H](O)C(=O)NCCC(=O)NCCS

The same reaction in each source database:
- Rhea 78379: S-nitroso-CoA + L-cysteinyl-[protein] = S-nitroso-L-cysteinyl-[protein] + CoA
